# Somavaratan (USAN/INN)
KEGG drug D11193

## Properties
* Formula: C4856H7507N1321O2143S7
* Exact mass: 118836.7098
* Mol weight: 118904.58
* Type: Peptide
* Sequence: AEPAGSPTST EEGTPGSGTA SSSPGSSTPS GATGSPGASP GTSSTGSPGS PAGSPTSTEE GTSESATPES GPGTSTEPSE GSAPGSPAGS PTSTEEGTST EPSEGSAPGT STEPSEGSAP GTSESATPES GPGSEPATSG SETPGSEPAT SGSETPGSPA GSPTSTEEGT SESATPESGP GTSTEPSEGS APGTSTEPSE GSAPGSPAGS PTSTEEGTST EPSEGSAPGT STEPSEGSAP GTSESATPES GPGTSTEPSE GSAPGTSESA TPESGPGSEP ATSGSETPGT STEPSEGSAP GTSTEPSEGS APGTSESATP ESGPGTSESA TPESGPGSPA GSPTSTEEGT SESATPESGP GSEPATSGSE TPGTSESATP ESGPGTSTEP SEGSAPGTST EPSEGSAPGT STEPSEGSAP GTSTEPSEGS APGTSTEPSE GSAPGTSTEP SEGSAPGSPA GSPTSTEEGT STEPSEGSAP GTSESATPES GPGSEPATSG SETPGTSESA TPESGPGSEP ATSGSETPGT SESATPESGP GTSTEPSEGS APGTSESATP ESGPGSPAGS PTSTEEGSPA GSPTSTEEGS PAGSPTSTEE GTSESATPES GPGTSTEPSE GSAPGTSESA TPESGPGSEP ATSGSETPGT SESATPESGP GSEPATSGSE TPGTSESATP ESGPGTSTEP SEGSAPGSPA GSPTSTEEGT SESATPESGP GSEPATSGSE TPGTSESATP ESGPGSPAGS PTSTEEGSPA GSPTSTEEGT STEPSEGSAP GTSESATPES GPGTSESATP ESGPGTSESA TPESGPGSEP ATSGSETPGS EPATSGSETP GSPAGSPTST EEGTSTEPSE GSAPGTSTEP SEGSAPGSEP ATSGSETPGT SESATPESGP GTSTEPSEGS APGFPTIPLS RLFDNAMLRA HRLHQLAFDT YQEFEEAYIP KEQKYSFLQN PQTSLCFSES IPTPSNREET QQKSNLELLR ISLLLIQSWL EPVQFLRSVF ANSLVYGASD SNVYDLLKDL EEGIQTLMGR LEDGSPRTGQ IFKQTYSKFD TNSHNDDALL KNYGLLYCFR KDMDKVETFL RIVQCRSVEG SCGFGGTSES ATPESGPGTS TEPSEGSAPG TSTEPSEGSA PGTSESATPE SGPGTSTEPS EGSAPGTSTE PSEGSAPGTS ESATPESGPG TSTEPSEGSA PGTSTEPSEG SAPGTSTEPS EGSAPGSPAG SPTSTEEGTS TEPSEGSAPG (Disulfide bridge: 966-1078, 1095-1102)

## Efficacy
* Growth hormone (GH) receptor agonist

## Targets
* GHR

## Pathways of the targets
* Cytokine-cytokine receptor interaction (hsa04060)
* Neuroactive ligand-receptor interaction (hsa04080)
* PI3K-Akt signaling pathway (hsa04151)
* JAK-STAT signaling pathway (hsa04630)

## Classification
* Target-based classification of drugs > Cytokines and receptors > Cytokine receptors > CSF and other factor receptors > GHR

## Comment
* Treatment of growth hormone deficiency

## Cross-references
* CAS: 1448335-08-7
* PubChem: 384585172
